PI3K/Akt/mTOR pathway signaling in tumor and vascular endothelial cells
Everolimus (RAD001) in the Treatment of Advanced Renal Cell Carcinoma: A Review. Sanjiv S. Agarwala, et al. Oncologist. 2010 Mar;15(3):236-245. PMC3227953, F1

PI3K/Akt/mTOR pathway signaling in tumor and vascular endothelial cells. The PI3K/Akt/mTOR pathway (A) and molecular targets for treatment in renal cell carcinoma (B).Abbreviations: 4E-BP1, eukaryotic initiation factor 4E binding protein 1; HIF, hypoxia-inducible factor; mTOR, mammalian target of rapamycin; PDGF, platelet-derived growth factor; PDGFR, PDGF receptor; PI3K, phosphatidylinositol 3-kinase; S6K1, S6 kinase 1; TSC, tuberous sclerosis complex; VEGF, vascular endothelial growth factor; VEGFR, VEGF receptor; VHL, von Hippel-Lindau.

Possible Homo sapiens genes, matched automatically to the figure's text: OTOR, VHL, XIC
